Ras Pathway

Organism: multiple species (generic pathway)
Source: PANTHER Pathway P04393

Cell proliferation is tightly regulated by exposure to serum, growth factors, survival factors and other cues from the cellular environment. The Ras signaling pathway plays an important role in transducing these extracellular cues, and stimulating cellular proliferation, differentiation and survival. Activating mutations in the Ras gene are frequently found in human cancers, leading to constitutive signaling throught the pathway and unregulated cell proliferation and survival.
Medline=15519853
Medline=9685325
PMID: 15519853
PMID: 9685325

Outcomes:
- Cytoskeletal Reorganization: activators (+): Rac {active}
- Cytoskeletal Reorganization: activators (+): Cdc42 {active}
- Cytoskeletal Reorganization: activators (+): Rho {active}
- Proliferation: activators (+): Rho {active}
- Proliferation: activators (+): Cdc42 {active}
- Proliferation: activators (+): PLD {active}
- Proliferation: activators (+): AP1 {active}
- Proliferation: activators (+): SRF {active}
- Proliferation: activators (+): Elk-1 {active}
- Proliferation: activators (+): Rac {active}
- Survival: activators (+): Elk-1 {active}
- Survival: activators (+): AP1 {active}
- Survival: activators (+): SRF {active}
- Vesicle Trafficking: activators (+): Sec5 {active}
- Vesicle Trafficking: activators (+): RalBP1 {active}
- p53 pathway: activators (+): p14/19 ARF

Steps (the source gives no order; links and order are inferred where one step's product is used by another):

Reaction 1: Heterodimer association
Reaction: Growth factor + Growth factor receptor [plasma membrane] → Complex (Growth Factor Receptor/Growth Factor) [plasma membrane]
Where:
  Complex (Growth Factor Receptor/Growth Factor) = complex of Growth factor, 2 Growth factor receptor {active}
  Growth factor receptor {active} (as a complex) = complex of Growth factor receptor {active}
Next: step 2

Reaction 2: Heterodimer association
Reaction: Shc + SOS + Grb2 → Complex (Shc/Grb2/ SOS) {active}
Takes place in: plasma membrane
Catalysed by: Complex (Growth Factor Receptor/Growth Factor)
Where:
  Shc: family of Homo sapiens SHC1; Bos taurus SHC1; Macaca mulatta SHC1; Mus musculus Shc1; Pan troglodytes SHC1; Rattus norvegicus Shc1
  SOS: family of Homo sapiens SOS1, SOS2; Bos taurus SOS1; Canis lupus familiaris SOS1, SOS2; Drosophila melanogaster Sos; Macaca mulatta SOS2; Monodelphis domestica A0A5F8GMH3, SOS2; Mus musculus Sos2, Sos1; Ornithorhynchus anatinus SOS2, SOS1; Pan troglodytes SOS1, SOS2; Rattus norvegicus Sos1, Sos2
  Grb2: family of Homo sapiens GRB2; Bos taurus GRB2; Danio rerio grb2b, grb2a; Gallus gallus GRB2; Mus musculus Grb2; Pan troglodytes GRB2; Rattus norvegicus Grb2; Xenopus tropicalis grb2
  Complex (Shc/Grb2/ SOS) {active} = complex of Grb2, Shc, SOS
Next: step 3

Reaction 3: State transition
Reaction: Ras + GTP → GDP + Ras {active}
Takes place in: plasma membrane
Catalysed by: Complex (Shc/Grb2/ SOS) {active}
Where:
  Ras: family of Homo sapiens NRAS, KRAS, HRAS; Anopheles gambiae 1269341; Aspergillus nidulans FGSC A4 rasA; Bos taurus NRAS, KRAS; Caenorhabditis briggsae A0AAE9AFB2; Caenorhabditis elegans let-60; Danio rerio hrasb, hrasa, kras, zgc:55558, nras; Gallus gallus HRAS, NRAS; Macaca mulatta HRAS; Monodelphis domestica F7F5X1, KRAS, NRAS; Mus musculus Hras, Kras, Nras; Pan troglodytes NRAS, KRAS; Rattus norvegicus Kras, Nras
Next: step 12, step 8, step 33, step 20, step 21, step 28, step 22, step 4

Reaction 4: State transition
Reaction: Tiam1 → Tiam1 {active}
Takes place in: plasma membrane
Catalysed by: Ras {active}
Where:
  Tiam1: family of Homo sapiens TIAM1; Canis lupus familiaris TIAM1; Macaca mulatta TIAM1; Mus musculus Tiam1; Pan troglodytes TIAM1; Rattus norvegicus Tiam1
Next: step 5

Reaction 5: State transition
Reaction: Rac → Rac {active}
Takes place in: plasma membrane
Catalysed by: Rho {active} | Tiam1 {active} | Cdc42 {active}
Where:
  Rac: family of Homo sapiens RAC2, RAC3, RAC1; Anopheles gambiae 1276139; Arabidopsis thaliana ARAC4, ARAC2; Bos taurus RAC2, RAC1, RAC3; Branchiostoma floridae LOC118428683; Danio rerio rac3b, rac3a, rac1b, rac1a; Dictyostelium discoideum racB; Drosophila melanogaster Rac2; Entamoeba histolytica HM-1:IMSS RACC; Gallus gallus RAC1; Macaca mulatta RAC3, A0A5F8A3D7; Monodelphis domestica RAC3; Mus musculus Rac3, Rac1, Rac2; Ornithorhynchus anatinus RAC2; Oryza sativa Japonica Group RAC5, RAC6; Rattus norvegicus Rac1, Rac2; Xenopus tropicalis rac1, cib2
  Rho: family of Homo sapiens RHOB, RHOC, RHOA; Bos taurus RHOB, RHOC, RHOA; Caenorhabditis briggsae A0AAE9AC49; Caenorhabditis elegans rho-1; Danio rerio rhocb, rhoab, rhoca, rhoaa, rhoac; Gallus gallus RHOC, cRhoB; Monodelphis domestica RHOA; Mus musculus Rhoc, Rhob, Rhoa; Ornithorhynchus anatinus RHOB, RHOA; Pan troglodytes RHOC, RHOA; Rattus norvegicus Rhob, Rhoc; Xenopus tropicalis rhob
  Cdc42: family of Homo sapiens CDC42; Anopheles gambiae Cdc42; Branchiostoma floridae LOC118430530; Caenorhabditis briggsae A0AAE9DKT9; Canis lupus familiaris CDC42; Danio rerio cdc42, cdc42l; Drosophila melanogaster Cdc42; Eremothecium gossypii ATCC 10895 CDC42; Gallus gallus CDC42; Ixodes scapularis LOC120837088; Macaca mulatta CDC42; Monodelphis domestica CDC42; Mus musculus Cdc42; Nematostella vectensis NEMVEDRAFT_v1g189251; Rattus norvegicus Cdc42; Saccharomyces cerevisiae S288C CDC42; Trichoplax adhaerens TRIADDRAFT_50431; Xenopus tropicalis cdc42
Next: step 6, step 10, step 8, step 7, Cytoskeletal Reorganization, Proliferation

Reaction 6: State transition
Reaction: Rho → Rho {active}
Takes place in: plasma membrane
Catalysed by: Rac {active}
Next: step 5, Cytoskeletal Reorganization, Proliferation

Reaction 7: State transition
Reaction: Cdc42 → Cdc42 {active}
Takes place in: plasma membrane
Catalysed by: Rac {active}
Next: step 5, Cytoskeletal Reorganization, Proliferation

Reaction 8: State transition
Reaction: MEKK1/4 → MEKK1/4 {active}
Takes place in: plasma membrane
Catalysed by: Ras {active} | Rac {active}
Where:
  MEKK1/4: family of Homo sapiens MAP3K1, MAP3K4; Bos taurus MAP3K1, MAP3K4; Canis lupus familiaris MAP3K4; Macaca mulatta MAP3K4, MAP3K1; Monodelphis domestica F7AKA6; Mus musculus Map3k4, Map3k1; Pan troglodytes MAP3K1; Rattus norvegicus Map3k4, Map3k1
Next: step 9, step 23

Reaction 9: State transition
Reaction: MKK4/7 → MKK4/7 {active}
Takes place in: plasma membrane
Catalysed by: MEKK1/4 {active}
Where:
  MKK4/7: family of Homo sapiens MAP2K4, MAP2K7; Danio rerio map2k4a; Macaca mulatta MAP2K4; Monodelphis domestica F7D0A6; Mus musculus Map2k7, Map2k4; Pan troglodytes MAP2K4, MAP2K7; Rattus norvegicus Map2k7
Next: step 11

Reaction 10: State transition
Reaction: PAK → PAK {active}
Takes place in: plasma membrane
Catalysed by: Rac {active}
Where:
  PAK: family of Homo sapiens PAK3, PAK2, PAK1; Bos taurus PAK2, PAK3, PAK1; Canis lupus familiaris PAK2, PAK1; Gallus gallus PAK2, PAK1, PAK3; Macaca mulatta PAK1, PAK2; Monodelphis domestica F7CU42, PAK3; Mus musculus Pak2, Pak3, Pak1; Ornithorhynchus anatinus PAK3; Pan troglodytes PAK3, PAK2; Rattus norvegicus Pak2, Pak1, Pak3; Xenopus tropicalis pak2
Next: step 11

Reaction 11: State transition
Reaction: JNK → JNK {active}
Takes place in: plasma membrane
Catalysed by: MKK4/7 {active} | PAK {active}
Where:
  JNK: family of Homo sapiens MAPK10, MAPK8, MAPK9; Bos taurus MAPK10; Canis lupus familiaris MAPK10, MAPK9; Danio rerio mapk8b, mapk10; Drosophila melanogaster bsk; Gallus gallus MAPK10, MAPK9, MAPK8; Macaca mulatta MAPK10, MAPK8; Monodelphis domestica MAPK9; Mus musculus Mapk9, Mapk8, Mapk10; Ornithorhynchus anatinus MAPK9; Pan troglodytes MAPK9, MAPK8; Rattus norvegicus Mapk10, Mapk9
Next: step 26, step 25, step 16, step 27

Reaction 12: State transition
Reaction: Raf → Raf {active}
Takes place in: plasma membrane
Catalysed by: Ras {active}
Where:
  Raf: family of Homo sapiens ARAF, RAF1, BRAF; Bos taurus BRAF; Canis lupus familiaris RAF1, ARAF; Danio rerio braf; Gallus gallus RAF1, BRAF; Macaca mulatta RAF1, ARAF; Monodelphis domestica F7BRK5; Mus musculus Araf, Raf1; Pan troglodytes RAF1, BRAF; Rattus norvegicus Araf, Raf1
Next: step 13

Reaction 13: State transition
Reaction: MEK → MEK {active}
Takes place in: plasma membrane
Catalysed by: Raf {active}
Where:
  MEK: family of Homo sapiens MAP2K2, MAP2K1; Bos taurus MAP2K1; Canis lupus familiaris MAP2K2; Gallus gallus MAP2K2; Macaca mulatta MAP2K1; Monodelphis domestica MAP2K1; Mus musculus Map2k1, Map2k2; Pan troglodytes MAP2K1, MAP2K2; Rattus norvegicus Map2k2, Map2k1
Next: step 14

Reaction 14: State transition
Reaction: ERK → ERK {active}
Takes place in: plasma membrane
Catalysed by: MEK {active}
Where:
  ERK: family of Homo sapiens MAPK3, MAPK1; Bos taurus MAPK3; Candida albicans SC5314 CEK1; Canis lupus familiaris A0A8I3NHW4, MAPK1; Danio rerio mapk1, mapk3; Macaca mulatta MAPK1; Monodelphis domestica F7E823, MAPK3, MAPK1; Mus musculus Mapk3, Mapk1; Pan troglodytes MAPK1, MAPK3; Rattus norvegicus Mapk1, Mapk3
Next: step 19, step 26, step 25, step 16, step 15, step 17

Reaction 15: State transition
Reaction: p90RSK → p90RSK {active}
Takes place in: plasma membrane
Catalysed by: ERK {active}
Where:
  p90RSK: family of Homo sapiens RPS6KA1, RPS6KA2, RPS6KA3, RPS6KA6; Bos taurus RPS6KA2, RPS6KA1; Canis lupus familiaris RPS6KA3; Gallus gallus RPS6KA, RPS6KA2, RPS6KA3; Macaca mulatta RPS6KA1, RPS6KA3; Monodelphis domestica RPS6KA2, RPS6KA3; Mus musculus Rps6ka3, Rps6ka2, Rps6ka1; Ornithorhynchus anatinus RPS6KA3; Pan troglodytes RPS6KA6, RPS6KA1; Rattus norvegicus Rps6ka3, Rps6ka2
Next: step 16, step 18

Reaction 16: State transition
Reaction: AP1 → AP1 {active}
Takes place in: nucleus
Catalysed by: JNK {active} [plasma membrane] | p90RSK {active} [plasma membrane] | ERK {active} [plasma membrane]
Where:
  AP1: family of Homo sapiens JUN; Bos taurus JUN; Mus musculus Jun; Rattus norvegicus Jun
Next: Proliferation, Survival

Reaction 17: State transition
Reaction: MAPKAP → MAPKAP {active}
Takes place in: plasma membrane
Catalysed by: ERK {active}
Where:
  MAPKAP: family of Homo sapiens MAPKAPK2, MAPKAPK3; Bos taurus MAPKAPK2, MAPKAPK3; Danio rerio mapkapk2a; Drosophila melanogaster MAPk-Ak2; Gallus gallus MAPKAPK2; Macaca mulatta MAPKAPK2; Mus musculus Mapkapk3, Mapkapk2; Pan troglodytes MAPKAPK2, MAPKAPK3; Rattus norvegicus Mapkapk3
Next: step 18

Reaction 18: State transition
Reaction: SRF → SRF {active}
Takes place in: nucleus
Catalysed by: MAPKAP {active} [plasma membrane] | p90RSK {active} [plasma membrane]
Where:
  SRF: family of Homo sapiens SRF; Bos taurus SRF; Canis lupus familiaris SRF; Danio rerio srfa; Macaca mulatta SRF; Monodelphis domestica F7FP88; Mus musculus Srf; Pan troglodytes SRF; Rattus norvegicus Srf
Next: Proliferation, Survival

Reaction 19: State transition
Reaction: Ets → Ets {active}
Takes place in: nucleus
Catalysed by: ERK {active} [plasma membrane]
Where:
  Ets: family of Homo sapiens ETS1; Macaca mulatta ETS1; Mus musculus Ets1; Ornithorhynchus anatinus ETS1; Rattus norvegicus Ets1; Xenopus tropicalis ets1

Reaction 20: State transition
Reaction: PI3K → PI3K {active}
Takes place in: plasma membrane
Catalysed by: Ras {active}
Where:
  PI3K: family of Homo sapiens PIK3CG, PIK3CB, PIK3C3, PIK3CD, PIK3CA; Bos taurus PIK3CB, PIK3C3, PIK3CD, PIK3CA; Caenorhabditis elegans age-1; Canis lupus familiaris PIK3CG, PIK3CB, PIK3C3, PIK3CA; Dictyostelium discoideum pikA, pikC, pikB; Drosophila melanogaster Pi3K92E; Gallus gallus PIK3CA; Macaca mulatta PIK3CG, PIK3CD, PIK3CB, PIK3C3, PIK3CA; Monodelphis domestica PIK3CA, PIK3C3, A0A5F8GWH0; Mus musculus Pik3cb, Pik3c3, Pik3ca, Pik3cd, Pik3cg; Ornithorhynchus anatinus PIK3CB, PIK3CA, PIK3C3; Pan troglodytes PIK3CG, PIK3CB, PIK3C3, PIK3CA; Rattus norvegicus Pik3cg, Pik3c3, Pik3cd, Pik3cb, Pik3ca; Xenopus tropicalis pik3ca
Next: step 35

Reaction 21: State transition
Reaction: TAK → TAK {active}
Takes place in: plasma membrane
Catalysed by: Ras {active}
Where:
  TAK: family of Homo sapiens MAP3K7CL; Mus musculus Map3k7cl; Rattus norvegicus Map3k7cl
Next: step 23

Reaction 22: State transition
Reaction: MLK3 → MLK3 {active}
Takes place in: plasma membrane
Catalysed by: Ras {active}
Next: step 23

Reaction 23: State transition
Reaction: MKK3/6 → MKK3/6 {active}
Takes place in: plasma membrane
Catalysed by: MLK3 {active} | MEKK1/4 {active} | TAK {active}
Where:
  MKK3/6: family of Homo sapiens MAP2K6, MAP2K3; Bos taurus MAP2K6; Canis lupus familiaris MAP2K6; Danio rerio map2k6; Macaca mulatta MAP2K6; Monodelphis domestica MAP2K6; Mus musculus Map2k6, Map2k3; Ornithorhynchus anatinus MAP2K3; Pan troglodytes MAP2K6; Rattus norvegicus Map2k6, Map2k3
Next: step 24

Reaction 24: State transition
Reaction: p38 → p38 {active}
Takes place in: plasma membrane
Catalysed by: MKK3/6 {active}
Where:
  p38: family of Homo sapiens MAPK13, MAPK11, MAPK12, MAPK14; Bos taurus MAPK14, MAPK13, MAPK11; Canis lupus familiaris MAPK12, MAPK13, MAPK14; Danio rerio mapk12a, mapk14a, mapk14b; Drosophila melanogaster p38b; Macaca mulatta MAPK11, MAPK14, MAPK12; Monodelphis domestica MAPK14, MAPK13; Mus musculus Mapk12, Mapk14, Mapk13, Mapk11; Pan troglodytes MAPK14, MAPK13; Rattus norvegicus Mapk12, Mapk11, Mapk13, Mapk14
Next: step 26, step 25, step 27

Reaction 25: State transition
Reaction: Elk-1 → Elk-1 {active}
Takes place in: nucleus
Catalysed by: ERK {active} [plasma membrane] | p38 {active} [plasma membrane] | JNK {active} [plasma membrane]
Where:
  Elk-1: family of Homo sapiens ELK1; Mus musculus Elk1; Rattus norvegicus Elk1
Next: Proliferation, Survival

Reaction 26: State transition
Reaction: Stat 1/3 → Stat 1/3 {active}
Takes place in: nucleus
Catalysed by: JNK {active} [plasma membrane] | ERK {active} [plasma membrane] | p38 {active} [plasma membrane]
Where:
  Stat 1/3: family of Homo sapiens STAT1, STAT3; Bos taurus STAT3; Canis lupus familiaris STAT3; Danio rerio stat3; Gallus gallus STAT3; Macaca mulatta STAT1, STAT3; Monodelphis domestica F7BYN4; Mus musculus Stat1, Stat3; Pan troglodytes STAT1, STAT3; Rattus norvegicus Stat3

Reaction 27: State transition
Reaction: ATF2 → ATF2 {active}
Takes place in: nucleus
Catalysed by: JNK {active} [plasma membrane] | p38 {active} [plasma membrane]
Where:
  ATF2: family of Homo sapiens ATF2; Canis lupus familiaris ATF2; Gallus gallus ATF2; Monodelphis domestica ATF2; Mus musculus Atf2; Pan troglodytes ATF2; Rattus norvegicus Atf2

Reaction 28: State transition
Reaction: RalGDS → RalGDS {active}
Takes place in: plasma membrane
Catalysed by: Ras {active}
Where:
  RalGDS: family of Homo sapiens RGL1, RALGDS; Bos taurus RGL1; Macaca mulatta RGL1, RALGDS; Mus musculus Rgl1, Ralgds; Pan troglodytes RGL1, RALGDS; Rattus norvegicus Ralgds, Rgl1
Next: step 29

Reaction 29: State transition
Reaction: GTP + Ral → GDP + Ral {active}
Takes place in: plasma membrane
Catalysed by: RalGDS {active}
Where:
  Ral: family of Homo sapiens RALB, RALA; Bos taurus RALA, RALB; Canis lupus familiaris RALB, RALA; Danio rerio ralaa, ralba, ralab; Drosophila melanogaster Rala; Macaca mulatta RALA; Monodelphis domestica RALB; Mus musculus Ralb, Rala; Pan troglodytes RALA; Rattus norvegicus Rala
Next: step 30, step 31, step 32

Reaction 30: State transition
Reaction: Sec5 → Sec5 {active}
Takes place in: plasma membrane
Catalysed by: Ral {active}
Where:
  Sec5: family of Homo sapiens EXOC2; Bos taurus EXOC2; Caenorhabditis elegans sec-5; Danio rerio exoc2; Drosophila melanogaster Sec5; Gallus gallus EXOC2; Macaca mulatta EXOC2; Monodelphis domestica EXOC2; Mus musculus Exoc2; Ornithorhynchus anatinus EXOC2; Pan troglodytes EXOC2; Rattus norvegicus Exoc2
Next: Vesicle Trafficking

Reaction 31: State transition
Reaction: PLD → PLD {active}
Takes place in: plasma membrane
Catalysed by: Ral {active}
Where:
  PLD: family of Homo sapiens PLD1, PLD2; Arabidopsis thaliana PLDGAMMA3, PLDGAMMA1, PLDALPHA1; Bos taurus PLD2; Canis lupus familiaris PLD1; Macaca mulatta PLD2, PLD1; Mus musculus Pld1, Pld2; Oryza sativa Japonica Group Os06g0604300, PLD1, Os06g0604200; Pan troglodytes PLD1, PLD2; Rattus norvegicus Pld1, Pld2
Next: Proliferation

Reaction 32: State transition
Reaction: RalBP1 → RalBP1 {active}
Takes place in: plasma membrane
Catalysed by: Ral {active}
Next: Vesicle Trafficking

Reaction 33: Unknown transition
Reaction: Ras {active} → p14/19 ARF
Takes place in: plasma membrane
Next: p53 pathway

Reaction 34: State transition
Reaction: PI3K → PI3K {active}
Takes place in: plasma membrane
Next: step 35

Reaction 35: State transition
Reaction: Pip2 → Pip3
Takes place in: plasma membrane
Catalysed by: PI3K {active}
Next: step 36

Reaction 36: State transition
Reaction: PDK → PDK {active}
Takes place in: plasma membrane
Regulated by: Pip3
Where:
  PDK: family of Homo sapiens PDPK1; Arabidopsis thaliana PDPK1; Gallus gallus PDPK1; Mus musculus Pdpk1; Pan troglodytes PDPK1; Rattus norvegicus Pdpk1; Schizosaccharomyces pombe 972h- ppk21
Next: step 37

Reaction 37: State transition
Reaction: AKT → AKT {active}
Takes place in: plasma membrane
Catalysed by: PDK {active}
Where:
  AKT: family of Homo sapiens AKT3, AKT1; Bos taurus AKT3, AKT1; Canis lupus familiaris AKT3; Danio rerio akt3b; Gallus gallus AKT1; Macaca mulatta AKT1, AKT3; Monodelphis domestica AKT3, AKT1; Mus musculus Akt1, Akt3; Pan troglodytes AKT3; Rattus norvegicus Akt1
Next: step 38

Reaction 38: State transition
Reaction: GSK3 → GSK3 {active}
Takes place in: plasma membrane
Inhibitors (-): AKT {active}
Where:
  GSK3: family of Homo sapiens GSK3A, GSK3B; Bos taurus GSK3A; Canis lupus familiaris GSK3A; Ciona intestinalis gsk; Danio rerio gsk3bb, gsk3ba; Dictyostelium discoideum gskA; Gallus gallus GSK3A; Macaca mulatta GSK3B; Monodelphis domestica GSK3B; Mus musculus Gsk3b, Gsk3a; Pan troglodytes GSK3A; Rattus norvegicus Gsk3b, Gsk3a; Strongylocentrotus purpuratus LOC764638

Participating genes (69): AKT1, AKT3, ARAF, ATF2, BRAF, CDC42, ELK1, ETS1, EXOC2, GRB2, GSK3A, GSK3B, HRAS, JUN, KRAS, MAP2K1, MAP2K2, MAP2K3, MAP2K4, MAP2K6, MAP2K7, MAP3K1, MAP3K4, MAP3K7CL, MAPK1, MAPK10, MAPK11, MAPK12, MAPK13, MAPK14, MAPK3, MAPK8, MAPK9, MAPKAPK2, MAPKAPK3, NRAS, PAK1, PAK2, PAK3, PDPK1, PIK3C3, PIK3CA, PIK3CB, PIK3CD, PIK3CG, PLD1, PLD2, RAC1, RAC2, RAC3, RAF1, RALA, RALB, RALGDS, RGL1, RHOA, RHOB, RHOC, RPS6KA1, RPS6KA2, RPS6KA3, RPS6KA6, SHC1, SOS1, SOS2, SRF, STAT1, STAT3, TIAM1